Organism: not recorded

Reactions catalysed
Oxoglutaric acid + NADPH => 2-Hydroxyglutarate + NADP
NADPH + Oxoglutaric acid => NADP + L-2-Hydroxyglutaric acid

Enzyme or complex: mutIDH1 (NADP+-specific isocitrate dehydrogenase, IDH1, UniProt Q9H302)